LMO7 (LIM domain 7)
Signalling relations curated in SPIKE. Organism: Homo sapiens.

- Interacts with: YWHAZ [PMID 15161933]; CFTR (Y2H) [PMID 17145710]; GRB2 (Y2H) [PMID 17145710]; UBAC2 (IP) [PMID 16169070]; SFN [PMID 15778465]